Decreased DNA methylation of FAM50B/PTCHD3 leads to Elevated gene expression of FAM50B/PTCHD3
Key event relationship 3497, AOP-Wiki
Upstream event: Decreased DNA methylation of FAM50B/PTCHD3
Downstream event: Elevated gene expression of FAM50B/PTCHD3

Part of:
- Decreased DNA methylation of FAM50B/PTCHD3 leading to IQ loss of children via PI3K-Akt pathway (AOP 569)